uridine in 28S rRNA + S-adenosyl-L-methionine = N(3)-methyluridine in 28S rRNA + S-adenosyl-L-homocysteine + H(+)
Rhea reaction RHEA:83635

Left side:
- uridine in 28S rRNA: GENERIC:20181; reactive part UMP residue (CHEBI:65315)
- S-adenosyl-L-methionine [S-adenosyl-L-methionine zwitterion]: CHEBI:59789; formula C15H23N6O5S, charge 1; SMILES C[S+](CC[C@H]([NH3+])C(=O)[O-])C[C@H]1O[C@@H](n2cnc3c(N)ncnc32)[C@H](O)[C@@H]1O
Right side:
- N(3)-methyluridine in 28S rRNA: GENERIC:20178; reactive part N(3)-methyluridine 5'-phosphate residue (CHEBI:74502)
- S-adenosyl-L-homocysteine [S-adenosyl-L-homocysteine zwitterion]: CHEBI:57856; formula C14H20N6O5S, charge 0; SMILES Nc1ncnc2c1ncn2[C@@H]1O[C@H](CSCC[C@H]([NH3+])C(=O)[O-])[C@@H](O)[C@H]1O
- H(+) [hydron]: CHEBI:15378; formula H, charge 1; SMILES [H+]
Reaction SMILES (left to right): *O[C@H]1[C@@H](O)[C@H](N2C=CC(=O)NC2=O)O[C@@H]1COP(*)(=O)[O-].C[S+](CC[C@H]([NH3+])C(=O)[O-])C[C@H]1O[C@@H](N2C=NC3=C2N=CN=C3N)[C@H](O)[C@@H]1O>>*O[C@H]1[C@@H](O)[C@H](N2C=CC(=O)N(C)C2=O)O[C@@H]1COP(*)(=O)[O-].NC1=NC=NC2=C1N=CN2[C@@H]1O[C@H](CSCC[C@H]([NH3+])C(=O)[O-])[C@@H](O)[C@H]1O.[H+]
Status: approved, chemically balanced.

Enzymes curated in Swiss-Prot (4 proteins, 4 organisms):
- Drosophila melanogaster (Fruit fly): ptch, 28S rRNA (uridine-N(3))-methyltransferase (A1Z830; physiological direction left-to-right; experimental; PMID:39671501)
- Homo sapiens (Human): SPOUT1, 28S rRNA (uridine-N(3))-methyltransferase (Q5T280; physiological direction left-to-right; experimental; PMID:39671501)
- Danio rerio (Zebrafish) (Brachydanio rerio): spout1, 28S rRNA (uridine-N(3))-methyltransferase (Q66ID3; physiological direction left-to-right; by similarity)
- Mus musculus (Mouse): Spout1, 28S rRNA (uridine-N(3))-methyltransferase (Q3UHX9; physiological direction left-to-right; by similarity)

Literature: PMID:39671501
